BRCA1 domain structure and subcellular transport pathways
The BRCA1 Breast Cancer Suppressor: Regulation of Transport, Dynamics, and Function at Multiple Subcellular Locations. Beric R. Henderson. Scientifica (Cairo). 2012;2012:796808. PMC3820561, Figure 1

BRCA1 domain structure and subcellular transport pathways. (a) Protein domain structure of BRCA1 showing the location of nuclear localization signals (NLSs), nuclear export signals (NESs), and binding sites for BARD1 and gamma-tubulin. The RING and BRCT protein interaction domains are shown at the amino and carboxy termini, respectively. (b) Diagram summarizing the distribution and movement of BRCA1 in the cell. Once translated in the cytoplasm, BRCA1 can move to the centrosome where it dimerizes with BARD1 to ubiquitinate proteins such as gamma-tubulin that regulate centrosome duplication and microtubule nucleation, or to the mitochondria where it is implicated in cell survival and/or apoptosis regulation. BRCA1 enters the nucleus through the importin-alpha/beta pathway and locates at nuclear DNA replication sites. In response to DNA damage, BRCA1 is sequestered (as a dimer with BARD1) to different types of DNA repair complexes at foci. The interaction with BARD1 tends to trap BRCA1 in the nucleus through the masking of its NES. If BRCA1 is not bound to BARD1, it is exported to the cytoplasm by the CRM1 export receptor, and this has been linked to the roles of BRCA1 in apoptosis and in centrosome duplication as revealed by functional comparison of wild-type and NES-mutated forms of BRCA1.

Candidate Homo sapiens genes, from OCR of the figure and alias matching: BARD1, BRCA1, NES
